EC 3.4.24.16: neurolysin (BRENDA) (part 6 of 6)
Reaction: Preferential cleavage in neurotensin: Pro10-/-Tyr

Purification:
- a two-step purification procedure based on the molecular size and isoelectric point of the photoradiolabeled binding protein is conducted. Purified samples are subjected to two-dimensional gel electrophoresis followed by mass spectrometry identification of proteins in the two-dimensional gel sections containing radioactivity. LC-MS/MS analysis reveal protein candidates, of which the most abundant are immunoprecipitated after photoradiolabeling. Immunoprecipitation studies indicate that the angiotensin binding site is the membrane-bound variant of metalloendopeptidase neurolysin; Mus musculus [Wangler 2012]
- partial; Homo sapiens [Krause 1997]
- recombinant GST-tagged wild-type and mutant enzymes from Escherichia coli strain DH5alpha by glutathione affinity chromatography to homogeneity; Rattus norvegicus [Machado 2007]
- recombinant His6-tagged enzyme from Escherichia coli by nickel affinity chromatography, ultrafiltration, and gel filtration to homogeneity, large scale production of rNln; Rattus norvegicus [Wangler 2016]
- recombinant wild-type and mutant enzymes from Escherichia coli strain Bl21(DE3); Rattus norvegicus [Lim 2007]

Application:
- EP12.16 modulates intracellular, peptidergic signaling cascades through the type-2 BK receptor in physiologically relevant nociceptive system; Rattus norvegicus [Jeske 2006]
- agaricoglycerides are devoid of activity in a large number of biochemical and cellular assays, emphasizing their selectivity towards neurolysin; Rattus norvegicus [Stadler 2005]
- medicine (plays an important role in endothelium-mediated vasoregulation); Bos taurus [Cotter 2004]
- molecular biology (neurolysin can be used as a molecular tool for analysis of properties of cancer-producing matrix metalloproteinases MMP-2 and MMP-9, quantitative determination of cleavage activity of neurolysin toward MMPspecific fluorescence-quenching peptides, overview); Rattus norvegicus [Kadonosono 2007a]
- pharmacology (the ability of Nln to process several neuropeptides suggests that it could potentially serve as a single therapeutic target to modulate the function of multiple targets, the noted neuropeptide systems, critically involved in various mechanisms of brain injury or cerebroprotection/restoration); Mus musculus [Karamyan 2019]

Names used:
- neurolysin belongs to the M3 metallopeptidase family; Rattus norvegicus [Kadonosono 2007a]
- the enzyme belongs to the M3A family; Rattus norvegicus [Lorenzon 2010]
- the enzyme belongs to the zinc-dependent peptidases of the metallopeptidase M3 family; Rattus norvegicus [Machado 2007]
- endopeptidase 24.16; Rattus norvegicus [Rioli 2003, Barrett 2004]
- endopeptidase 3.4.24.16; Rattus norvegicus, Mus musculus, Homo sapiens, Sus scrofa, Bos taurus [Checler 2018]
- EP 24.16; Mus musculus, Homo sapiens, Canis lupus familiaris [Kitabgi 2006]
- ep24.16; Rattus norvegicus, Bos taurus [Rioli 2003, Cotter 2004, Machado 2006, Jeske 2006]
- EP24.16c (the cytosolic/membrane bound enzyme form); Sus scrofa [Rioli 1998]
- EP24.16m (the mitochondrial enzyme form); Sus scrofa [Rioli 1998]
- Microsomal endopeptidase; Rattus norvegicus [Barrett 2004]
- mitochondrial peptidase; Homo sapiens [Teixeira 2018]
- NEL; Rattus norvegicus [Machado 2007, Lorenzon 2010]
- neurolisin; Rattus norvegicus [Lorenzon 2010]
- neurolysin; Mus musculus [Wangler 2012]
- neurotensin-cleaving enzyme; Rattus norvegicus, Mus musculus, Homo sapiens, Sus scrofa, Bos taurus [Checler 2018]
- Nln; Rattus norvegicus, Homo sapiens, Mus musculus, Sus scrofa, Bos taurus [Wangler 2016, Teixeira 2018, Karamyan 2019, Checler 2018]
- oligopeptidase M; Rattus norvegicus [Barrett 2004]
- soluble angiotensin II-binding protein; Rattus norvegicus [Barrett 2004]
- thimet oligopeptidase II (neurolysin is most likely to be confused with thimet oligopeptidase II, but it is distinguished by its lack of activation by thiol compounds, inhibition by millimolar concentrations of Pro-Ile, cleavage of neurotensin at the Pro-Tyr bond, and different mobility in column chromatography); Rattus norvegicus [Barrett 2004]
- thimet peptidase II; Rattus norvegicus [Barrett 1995]

References:
[Rioli 1998] Rioli, V.; Kato, A.; Portaro, F.C.V.; Cury, G.K.; te Kaat, K.; Vincent, B.; Checler, F.; Camargo, A.C.M.; Glucksman, M.J.; Roberts, J.L.; Hirose, S.; Ferro, E.S. Neuropeptide specificity and inhibition of recombinant isoforms of the endopeptidase 3.4.24.16 family: comparison with the related recombinant endopeptidase 3.4.24.15 (1998), Biochem. Biophys. Res. Commun., 250, 5-11.
[Barrett 1995] Barrett, A.J.; Brown, M.A.; Dando, P.M.; Knight, C.G.; McKie, N.; Rawlings, N.D.; Serizawa, A. Thimet oligopeptidase and oligopeptidase M or neurolysin (1995), Methods Enzymol., 248, 529-556.
[Krause 1997] Krause, D.R.; Piva, T.J.; Brown, S.B.; Ellem, K.A.O. Characterization and localization of mitochondrial oligopeptidase (MOP) (EC 3.4.24.16) activity in the human cervical adenocarcinoma cell line HeLa (1997), J. Cell. Biochem., 66, 297-308.
[Rioli 2003] Rioli, V.; Gozzo, F.C.; Heimann, A.S.; Linardi, A.; Krieger, J.E.; Shida, C.S.; Almeida, P.C.; Hyslop, S.; Eberlin, M.N.; Ferro, E.S. Novel natural peptide substrates for endopeptidase 24.15, neurolysin, and angiotensin-converting enzyme (2003), J. Biol. Chem., 278, 8547-8555.
[Cotter 2004] Cotter, E.J.; von Offenberg Sweeney, N.; Coen, P.M.; Birney, Y.A.; Glucksman, M.J.; Cahill, P.A.; Cummins, P.M. Regulation of endopeptidases EC3.4.24.15 and EC3.4.24.16 in vascular endothelial cells by cyclic strain: role of Gi protein signaling (2004), Arterioscler. Thromb. Vasc. Biol., 24, 457-463.
[Machado 2006] Machado, M.F.; Cunha, F.M.; Berti, D.A.; Heimann, A.S.; Klitzke, C.F.; Rioli, V.; Oliveira, V.; Ferro, E.S. Substrate phosphorylation affects degradation and interaction to endopeptidase 24.15, neurolysin, and angiotensin-converting enzyme (2006), Biochem. Biophys. Res. Commun., 339, 520-525.
[Barrett 2004] Barrett, A.J.; Dando, P.M. Neurolysin (2004), Handbook of Proteolytic Enzymes(Barrett,A. J. ,Rawlings,N. D. ,Woessner,J. F. ,Eds. )Academic Press, 1, 356-360.
[Stadler 2005] Stadler, M.; Hellwig, V.; Mayer-Bartschmid, A.; Denzer, D.; Wiese, B.; Burkhardt, N. Novel analgesic triglycerides from cultures of Agaricus macrosporus and other basidiomycetes as selective inhibitors of neurolysin (2005), J. Antibiot., 58, 775-786.
[Jeske 2006] Jeske, N.A.; Berg, K.A.; Cousins, J.C.; Ferro, E.S.; Clarke, W.P.; Glucksman, M.J.; Roberts, J.L. Modulation of bradykinin signaling by EP24.15 and EP24.16 in cultured trigeminal ganglia (2006), J. Neurochem., 97, 13-21.
[Kadonosono 2007a] Kadonosono, T.; Kato, M.; Ueda, M. Metallopeptidase, neurolysin, as a novel molecular tool for analysis of properties of cancer-producing matrix metalloproteinases-2 and -9 (2007), Appl. Microbiol. Biotechnol., 75, 1285-1291.
[Machado 2007] Machado, M.F.; Rioli, V.; Dalio, F.M.; Castro, L.M.; Juliano, M.A.; Tersariol, I.L.; Ferro, E.S.; Juliano, L.; Oliveira, V. The role of Tyr605 and Ala607 of thimet oligopeptidase and Tyr606 and Gly608 of neurolysin in substrate hydrolysis and inhibitor binding (2007), Biochem. J., 404, 279-288.
[Lim 2007] Lim, E.J.; Sampath, S.; Coll-Rodriguez, J.; Schmidt, J.; Ray, K.; Rodgers, D.W. Swapping the substrate specificities of the neuropeptidases neurolysin and thimet oligopeptidase (2007), J. Biol. Chem., 282, 9722-9732.
[Kitabgi 2006] Kitabgi, P. Inactivation of neurotensin and neuromedin N by Zn metallopeptidases (2006), Peptides, 27, 2515-2522.
[Lorenzon 2010] Lorenzon, R.Z.; Cunha, C.E.; Marcondes, M.F.; Machado, M.F.; Juliano, M.A.; Oliveira, V.; Travassos, L.R.; Paschoalin, T.; Carmona, A.K. Kinetic characterization of the Escherichia coli oligopeptidase A (OpdA) and the role of the Tyr(607) residue (2010), Arch. Biochem. Biophys., 500, 131-136.
[Wangler 2012] Wangler, N.J.; Santos, K.L.; Schadock, I.; Hagen, F.K.; Escher, E.; Bader, M.; Speth, R.C.; Karamyan, V.T. Identification of membrane-bound variant of metalloendopeptidase neurolysin (EC 3.4.24.16) as the non-angiotensin type 1 (non-AT1), non-AT2 angiotensin binding site (2012), J. Biol. Chem., 287, 114-122.
[Wangler 2016] Wangler, N.J.; Jayaraman, S.; Zhu, R.; Mechref, Y.; Abbruscato, T.J.; Bickel, U.; Karamyan, V.T. Preparation and preliminary characterization of recombinant neurolysin for in vivo studies (2016), J. Biotechnol., 234, 105-115 .
[Teixeira 2018] Teixeira, P.F.; Masuyer, G.; Pinho, C.M.; Branca, R.M.M.; Kmiec, B.; Wallin, C.; Waermlaender, S.K.T.S.; Berntsson, R.P.; Ankarcrona, M.; Graeslund, A.; Lehtioe, J.; Stenmark, P.; Glaser, E. Mechanism of peptide binding and cleavage by the human mitochondrial peptidase neurolysin (2018), J. Mol. Biol., 430, 348-362 .
[Karamyan 2019] Karamyan, V.T. Peptidase neurolysin is an endogenous cerebroprotective mechanism in acute neurodegenerative disorders (2019), Med. Hypotheses, 131, 109309 .
[Checler 2018] Checler, F.; Ferro, E.S. Neurolysin from initial detection to latest advances (2018), Neurochem. Res., 43, 2017-2024 .